CHD4 (chromodomain helicase DNA binding protein 4)
Signalling relations curated in SPIKE. Organism: Homo sapiens.

- Member of: CHD (family); Mi-2/NuRD (complex)
- Upstream: ATM regulates (effect not stated) CHD4 by phosphorylation. Shelly [Polo 2010, PMID 20693977] [Matsuoka 2007, PMID 17525332]
- Upstream: PARP1 activates (+) CHD4 by physical interaction. The recruitment occurs in a PARP-dependent manner that likely involves CHD4 binding to PARylated proteins, including PARP1 itself, present at damage sites. [Polo 2010, PMID 20693977]
- Upstream: ATR regulates (effect not stated) CHD4 by phosphorylation. QIN [Mu 2007, PMID 17478428]
- Interacts with: ATR (IP) [PMID 10545197]; HDAC2 (IP) [PMID 10545197]